An enzyme

[Reaction]
  2 S-adenosyl-L-methionine + dTDP-3-amino-3,4,6-trideoxy-alpha-D-glucopyranose = 2 S-adenosyl-L-homocysteine + dTDP-3-dimethylamino-3,4,6-trideoxy-alpha-D-glucopyranose

[Reactions in KEGG]
  dTDP-3-amino-3,4,6-trideoxy-D-glucose + 2 S-Adenosyl-L-methionine <=> dTDP-D-desosamine + 2 S-Adenosyl-L-homocysteine (R06427)

[Substrates]
  S-adenosyl-L-methionine; dTDP-3-amino-3,4,6-trideoxy-alpha-D-glucopyranose

[Products]
  S-adenosyl-L-homocysteine; dTDP-3-dimethylamino-3,4,6-trideoxy-alpha-D-glucopyranose

[Pathways]
  Polyketide sugar unit biosynthesis (map00523)
  Metabolic pathways (map01100)
  Biosynthesis of secondary metabolites (map01110)

Name of this enzyme: dTDP-3-amino-3,4,6-trideoxy-alpha-D-glucopyranose N,N-dimethyltransferase
EC 2.1.1.234
Class: Transferases > Transferring one-carbon groups > Methyltransferases
Systematic name: S-adenosyl-L-methionine:dTDP-3-amino-3,4,6-trideoxy-alpha-D-glucopyranose 3-N,N-dimethyltransferase
Also called: DesVI

[Comment]
  The enzyme is involved in the biosynthesis of desosamine, a 3-(dimethylamino)-3,4,6-trideoxyhexose found in certain macrolide antibiotics such as erthyromycin, azithromycin, and clarithromycin.

[Orthologs]
  dTDP-3-amino-3,4,6-trideoxy-alpha-D-glucopyranose N,N-dimethyltransferase (desVI, eryCVI, K13311)
  dTDP-3-amino-2,3,6-trideoxy-4-keto-D-glucose/dTDP-3-amino-3,4,6-trideoxy-alpha-D-glucopyranose N,N-dimethyltransferase (megDIII, K13326)

[History]
  EC 2.1.1.234 created 2011

[References]
  Chen H et al. Expression, purification, and characterization of two N,N-dimethyltransferases, tylM1 and desVI, involved in the biosynthesis of mycaminose and desosamine. Biochemistry 41:9165-83 (2002) PMID:12119032
  Burgie ES and Holden HM. Three-dimensional structure of DesVI from Streptomyces venezuelae: a sugar N,N-dimethyltransferase required for dTDP-desosamine biosynthesis. Biochemistry 47:3982-8 (2008) PMID:18327916
